GOLGA2 (golgin A2)
Signalling relations curated in SPIKE. Organism: Homo sapiens.

- Upstream: ATR regulates (effect not stated) GOLGA2 by phosphorylation. Stokes et al (Comb Lab) [Stokes 2007, PMID 18077418]
- Interacts with: GPS2 (IP) [PMID 16169070]; TTR [PMID 17431395]; STK25 (Y2H) [PMID 17145710]; ZNF250 (IP) [PMID 16189514]; RAB1B (Y2H) [PMID 15796781]; NCSTN [PMID 18201567]; TRIM29 (IP) [PMID 16189514]; ABLIM1 (IP) [PMID 16189514]; POM121 (IP) [PMID 16189514, 16713569]; ZNF594 (Y2H) [PMID 16169070, 17145710]; GORASP1 (IP) [PMID 16189514]; RAB2A (IP) [PMID 16189514]; RAB1A (IP) [PMID 16189514]; GORASP2 (IP) [PMID 16713569]; TUBGCP4 (Y2H) [PMID 16189514]; RUSC2 [PMID 15796781]; APC (Y2H) [PMID 20936779]